Enzyme: PTP4A3
Organism: Homo sapiens
Modification: phosphorylation
Protein name: Protein tyrosine phosphatase type IVA 3

Substrates and sites (the sources may list a subunit or partner of the modifying enzyme):
EZR: Thr567 [SIGNOR; PMID 18078820]
KRT8: Ser74 [SIGNOR; PMID 19115206]; Ser432 [SIGNOR; PMID 19115206]